sgo1 (ZFIN:ZDB-GENE-070112-422)
Organism: Danio rerio
Type: Gene Ontology causal activity model

Annotated activities:
- sgo1 acts causally upstream of or within regulation of heart contraction [mutant phenotype: PMID 25282101]
- sgo1 has no recorded molecular function [no data found: GO_REF:0000015]